Ligand: BMS-741672
Type: synthetic organic

Targets:
1. CCR2 [CCR2] (antagonist; pIC50 9.0; human; PMID 30891130)
2. CCR5 [CCR5] (antagonist; pIC50 6.1; human; PMID 30891130)